Slc38a1 (MGI:MGI:2145895)
Organism: Mus musculus
Type: Gene Ontology causal activity model

Annotated activities:
- Slc38a1 has L-glutamine transmembrane transporter activity [PMID 11325958]
- Slc38a1 acts causally upstream of or within L-glutamine transport [PMID 11325958]
Other statements:
- Slc38a1 (located in axon) [PMID 11325958]
- Slc38a1 (located in membrane) [PMID 11325958]
- Slc38a1 (located in plasma membrane) [PMID 11325958]